# pdxB-usg-truA-dedA

Organism: Escherichia coli K-12 MG1655
Source: RegulonDB 14.5
Location: 2434082-2437851, reverse strand
Promoter sequences: the transcription start is the capital letter

Genes in order:
1. pdxB (b2320): erythronate-4-phosphate dehydrogenase
2. usg (b2319): putative semialdehyde dehydrogenase Usg
3. truA (b2318): tRNA pseudouridine38-40 synthase
4. dedA (b2317): DedA family protein DedA

Transcription units:
- pdxB, usg, truA, dedA, from promoter pdxBp, start -33 from pdxB, sequence atccttatacctgaaatcttcgcaagtatgcctggccgcgagattatggcacacttgtccGgttaactctcgtctcataca. Strong evidence, PMID 11844765, 2681152, 3029016, 3029017.
- usg, truA, dedA, from promoter usgp, start -241 from usg, sequence atggcccgctcgatcaaccgacgctgaaaaggctggtgcatttggtgtatgatgtgcgccGcgatgacgcaccgctgcgta. Strong evidence, PMID 3029016.
